Curated chemical-gene interactions, Comparative Toxicogenomics Database
Organism: organism not stated

The compound analog results in decreased activity of protein:
- AOX1 (PMID 3741414)

Interactions in context:
- [the compound analog co-treated with Cobalt] results in decreased activity of CSK protein (PMID 17149882)
- the compound analog binds to and results in decreased activity of MMP3 protein (PMID 15237990)

Compound: Hydroxamic Acids (MeSH D006877)
